Leu_leader regulon
Mannheimia succiniciproducens MBEL55E, RegPrecise 3

Biological process: Branched-chain amino acid biosynthesis
Regulator family: RF00512
Regulog: Leu_leader - Pasteurellales
Regulator type: RNA regulatory element
Size: 5 genes in 1 operons
Method: comparative genomics reconstruction; positions are relative to the first gene's start codon

Regulated operons:
Operon leuA-leuB-gloA-leuC-leuD
  Element: TTTTATCTTTATGTT... at -181 (score 26.6)
  leuA (MS0599): 2-isopropylmalate synthase (EC 2.3.3.13)
  leuB (MS0598): 3-isopropylmalate dehydrogenase (EC 1.1.1.85)
  gloA (MS0597): Possible glyoxylase family protein (Lactoylglutathione lyase) (EC 4.4.1.5)
  leuC (MS0596): 3-isopropylmalate dehydratase large subunit (EC 4.2.1.33)
  leuD (MS0595): 3-isopropylmalate dehydratase small subunit (EC 4.2.1.33)
